Pathway figure: Tomato Specialised Metabolism after Establishment of Symbiosis with the Endophytic Fungus Serendipita indica
Paper: Regulation of Tomato Specialised Metabolism after Establishment of Symbiosis with the Endophytic Fungus Serendipita indica. Fani Ntana, et al. Microorganisms. 2022 Jan;10(1):194. PMC8778627, F2

Caption: Effect of S. indica colonisation on the expression of genes involved in the biosynthetic pathway of sterol precursors and glycoalkaloids in tomato leaves and roots. Changes in gene expression between tissues from inoculated plants and tissues from endophyte-free plants are represented as log2 of the fold change in the form of a heatmap. Data derived from RNA sequencing of leaves and roots from S. indica-colonised and endophyte-free plants. Asterisks (*) indicate FDR-corrected p ≤ 0.05. HMGR1, 3-hydroxy-3-methylglutaryl-CoA reductase; SQS, squalene synthase; CAS, cycloartenol synthase; SSR2, sterol side-chain reductase 2; C5/SD, Δ(7)-sterol-C5-desaturase; TTS1, triterpenoid synthase 1; TTS2, triterpenoid synthase 2; SMT, sterol methyltransferase; adaptedfrom [,,].
